MNXR164784: reaction in the MetaNetX namespace

Reaction: a sphingoid base (MNXM1364423) + a long-chain fatty acyl-CoA (MNXM734221) = CoA (MNXM727276) + a long-chain ceramide (MNXM743914)
Not balanced or not checked.
EC numbers: 2.3.1.M71

The same reaction in each source database:
- MetaCyc RXN-20402: a long-chain fatty acyl-CoA + a sphingoid base => a long-chain ceramide + coenzyme A + H+
